Caption: Scheme of the metabolic pathways involved in the changes of the selected DCs after aging. Italics and different color words are metabolic pathway names; Red stars represent compounds with up-regulated content; Green stars represent compounds with down-regulated content; Green dotted area is the same class of compounds
Paper: Profiling the role of microorganisms in quality improvement of the aged flue-cured tobacco. Xinying Wu, et al. BMC Microbiol. 2022;22:197. PMC9377114, F2
Pathway figure: Profiling the role of microorganisms in quality improvement of the aged flue-cured tobacco
